Organism: Acinetobacter baumannii (strain SDF)

Sub-pathway: L-histidine from 5-phospho-alpha-D-ribose 1-diphosphate
Step 1 of 9: ATP phosphoribosyltransferase regulatory subunit, gene hisZ (ABSDF1436), UniProt B0VL32
  Location: Cytoplasm
  Function: Required for the first step of histidine biosynthesis. May allow the feedback regulation of ATP phosphoribosyltransferase activity by histidine.
  Evidence for the pathway: by sequence model
Step 4 of 9: 1-(5-phosphoribosyl)-5-[(5-phosphoribosylamino)methylideneamino] imidazole-4-carboxamide isomerase, gene hisA (ABSDF0237), UniProt B0VPB7, EC 5.3.1.16
  1-(5-phospho-beta-D-ribosyl)-5-[(5-phospho-beta-D-ribosylamino)methylideneamino]imidazole-4-carboxamide = 5-[(5-phospho-1-deoxy-D-ribulos-1-ylimino)methylamino]-1-(5-phospho-beta-D-ribosyl)imidazole-4-carboxamide [RHEA:15469]
  Location: Cytoplasm
  Evidence for the pathway: by sequence model
Step 6 of 9: Imidazoleglycerol-phosphate dehydratase, gene hisB (ABSDF0242), UniProt B0VPC2, EC 4.2.1.19
  D-erythro-1-(imidazol-4-yl)glycerol 3-phosphate = 3-(imidazol-4-yl)-2-oxopropyl phosphate + H2O [RHEA:11040]
  Location: Cytoplasm
  Evidence for the pathway: by sequence model
Step 7 of 9: Histidinol-phosphate aminotransferase, gene hisC (ABSDF2838), UniProt B0VV21, EC 2.6.1.9
  L-histidinol phosphate + 2-oxoglutarate = 3-(imidazol-4-yl)-2-oxopropyl phosphate + L-glutamate [RHEA:23744]
  Cofactors: pyridoxal 5'-phosphate
  Evidence for the pathway: by sequence model

Pathway: L-histidine biosynthesis (amino-acid biosynthesis) in Acinetobacter baumannii (strain SDF).
